Phytoene biosynthesis in Enterobacter agglomerans (Erwinia herbicola) (Pantoea agglomerans)

Class: Carotenoid biosynthesis

Member: 15-cis-phytoene synthase, gene crtB, UniProt D5KXJ0, EC 2.5.1.32
  2 (2E,6E,10E)-geranylgeranyl diphosphate => 15-cis-phytoene + 2 diphosphate [RHEA:34475] PMID:12641468
  2 (2E,6E,10E)-geranylgeranyl diphosphate => (1R,2R,3R)-prephytoene diphosphate + diphosphate [RHEA:22296] PMID:12641468
  (1R,2R,3R)-prephytoene diphosphate => 15-cis-phytoene + diphosphate [RHEA:34479] PMID:12641468
  Cofactors: ATP, Mn(2+)
  Regulation: Significant inhibition is seen at GGPP concentrations above 100 uM.
